Candidate Homo sapiens genes, from OCR of the figure and alias matching: DTL, CDC6, MCM7, PRC1, MCMBP, CDKN1A, CDK6, MCM6, ORC2, GINS2, NCAPD2, NCAPH, ORC1, CDC7, CDK4, GINS3, ECT2, GINS4, BRCA2, ORC6, RACGAP1, CTNNB1, TOP2A, RAD51, BIRC5, KRAS, SMC4, MCM3, MCM2, CCND1, MCM4, SMC2, HMMR, NCAPG, MCM5, GINS1, ORC3, CDC45, ORC5, KIF23, FYN, RPA3, ORC4, YES1, MCM10, KIF2C

Caption: Protein-protein interaction network. (A): Protein-protein interaction network of hube genes of hsa-miR-182-5p-related DEGs. (B): A significant module selected from protein-protein interaction network of hsa-miR-182-5p-related DEGs. Blue nodes stand for up-regulated genes, while red nodes stand for down-regulated genes. The lines represent interaction relationship between nodes. DEGs, differentially expressed genes
Paper: Prognostic values and prospective pathway signaling of MicroRNA-182 in ovarian cancer: a study based on gene expression omnibus (GEO) and bioinformatics analysis. Yaowei Li, et al. J Ovarian Res. 2019;12:106. PMC6839211, F8
Pathway figure: MicroRNA-182 in ovarian cancer
